5-aminovalerate transaminase
EC 2.6.1.48
Class: Transferases > Transferring nitrogenous groups > Transaminases
Systematic name: 5-aminopentanoate:2-oxoglutarate aminotransferase
Also called: 5-aminovalerate aminotransferase; delta-aminovalerate aminotransferase; delta-aminovalerate transaminase

Reaction
5-aminopentanoate + 2-oxoglutarate = 5-oxopentanoate + L-glutamate

Reactions in KEGG
5-Aminopentanoate + 2-Oxoglutarate <=> 5-Oxopentanoate + L-Glutamate (R02274)

Substrates
5-aminopentanoate; 2-oxoglutarate

Products
5-oxopentanoate; L-glutamate

Pathways
Lysine degradation (map00310)
Metabolic pathways (map01100)
Microbial metabolism in diverse environments (map01120)

Comment
A pyridoxal-phosphate protein.

Orthologs
5-aminovalerate/4-aminobutyrate aminotransferase (davT, gabT, K14268)
4-aminobutyrate aminotransferase / (S)-3-amino-2-methylpropionate transaminase / 5-aminovalerate transaminase (gabT, K07250): E. coli gabT

History
EC 2.6.1.48 created 1972

References
Ichihara A et al. Metabolism of L-lysine by bacterial enzymes. IV. delta-Aminovaleric acid-glutamic acid transaminase. J Biochem (Tokyo) 48:412-420 (1960)
